JAK2
Organism: Homo sapiens

Complexes listed under this subunit:
1. JAK2, TYK2 [KEGG-MEDICUS]
2. JAK2, JAK1 [KEGG-MEDICUS]
3. JAK2, JAK1, TYK2 [KEGG-MEDICUS]
4. JAK2 x2, LEPR x2 [PDB; PDB:6e2p]
5. JAK2 x4, EPOR x4 [PDB; PDB:6e2q]
6. Agtr1a-Jak2 complex: JAK2, AGTR1 [Compleat; PMID 15146194]
7. Stat5a-Jak2 complex: JAK2, STAT5A [Compleat; PMID 9834069]
8. JAK2 x2, PTPN1 x2 [PDB; PDB:8exk, PDB:8eya, PDB:8eyb, PDB:8f88]
9. JAK2-IL12RB2 complex: JAK2, IL12RB2 [CORUM, Compleat; PMID 9038232]
10. JAK2-PAFR-TYK2 complex: JAK2, PTAFR, TYK2 [CORUM, Compleat; PMID 14500680]
11. JAK2 x2 [PDB; PDB:8bpw, PDB:8c08, PDB:6vng, PDB:3fup, PDB:5hez, PDB:4p7e, PDB:4e6d, PDB:8bm2]
12. HT_DM_Cluster67: JAK2, YJU2B, JAK1, TYK2, INSL3, JAK3, NAA20, NAA25, ALDH16A1, DERA [Compleat; PMID 22036573]
13. Granulocyte-macrophage colony-stimulating factor-receptor complex: JAK2, CSF2 x4, CSF2RA x4, CSF2RB x4 [ComplexPortal; PMID 23046136, 9516124, 14755292, 27396825, 18692472; PDB:4rs1, PDB:4nkq]
14. Interleukin-5 receptor-ligand complex: JAK2, IL5 x2, JAK1, TYK2, CSF2RB x2, IL5RA x2 [ComplexPortal; PMID 21986312, 9516124, 14755292, 22153509, 7888666, 22528658, 38614096, 1495999; PDB:3QT2, PDB:3VA2]